Caption: A subset of participants in the IMPROVE-T2D cohort (n = 5) underwent research kidney biopsies before and 1 year after VSG. Transcriptomic data from these biopsies were used to identify molecular pathways associated with weight loss and improved metabolic and kidney function parameters post-VSG. The Teen-Longitudinal Assessment of Bariatric Surgery (Teen-LABS) cohort (n = 64) with data available on changes in serum proteins associated with MBS allowed the linkage of intrarenal molecular pathways to the circulating proteome. Created in BioRender. Subramanian, L. (2025) https://BioRender.com/s2l15o2
Paper: Metabolic surgery mitigates early kidney injury in obese youth with diabetes by suppressing mTORC1/JAK/STAT signaling. Abhijit S. Naik, et al. J Clin Invest. 2026 Feb 3;136(7). PMC13038200, F1
Pathway figure: Overall study approach
